N-acetyl-alpha-D-galactosaminyl-(1->6)-N-acetyl-alpha-D-galactosaminyl-diphospho-ditrans,octacis-undecaprenol (cpd34374) in ModelSEED biochemistry

formula C71H116N2O17P2, charge -2, mass 1331.648; SMILES CC(=O)N[C@H]1[C@H](OC[C@H]2O[C@H](OP(=O)([O-])OP(=O)([O-])OC/C=C(/C)CC/C=C(/C)CC/C=C(/C)CC/C=C(/C)CC/C=C(/C)CC/C=C(/C)CC/C=C(/C)CC/C=C(/C)CC/C=C(\C)CC/C=C(\C)CCC=C(C)C)[C@H](NC(C)=O)[C@@H](O)[C@H]2O)O[C@H](CO)[C@H](O)[C@@H]1O; InChIKey LOTKWENHMDGLHJ-QOZJJACASA-L

Synonyms: alpha-D-GalNAc-(1->6)-alpha-D-GalNAc-diphospho-ditrans,octacis-undecaprenol

MetaCyc CPD-19349

Formed in:
- N-Acetyl-alpha-D-galactosaminyl-diphospho-ditrans,octacis-undecaprenol + UDP-GalNAc <=> UDP + H+ + N-acetyl-alpha-D-galactosaminyl-(1->6)-N-acetyl-alpha-D-galactosaminyl-diphospho-ditrans,octacis-undecaprenol (rxn45100)
Consumed in:
- UDPglucuronate + N-acetyl-alpha-D-galactosaminyl-(1->6)-N-acetyl-alpha-D-galactosaminyl-diphospho-ditrans,octacis-undecaprenol <=> UDP + H+ + beta-D-GlcA-(1->3)-alpha-D-GalNAc-(1->6)-alpha-D-GalNAc-diphospho-ditrans,octacis-undecaprenol (rxn43267)